# triphosphoribosyl-dephospho-CoA synthase (2-(5''-triphosphoribosyl)-3'-dephosphocoenzyme-A synthase, citG, UniProt P77231)

Organism: Escherichia coli K-12
EC: 2.4.2.52

## Function
Involved in ATP binding. Catalyzes the formation of 2-(5''-triphosphoribosyl)-3'- dephosphocoenzyme-A, the precursor of the prosthetic group of the holo-acyl carrier protein (gamma chain) of citrate lyase, from ATP and dephospho-CoA.

## Reactions catalysed
Dephospho-CoA + Adenosine triphosphate + Hydrogen Ion => Adenine + 2'-(5-Triphosphoribosyl)-3'-dephospho-CoA